LRRC8E: pathway-derived functional interactions
Reactome functional interaction network. Organism: Homo sapiens.

- LRRC8E is functionally linked, without direction, to [same complex] LRRC8A.